2-O-(3'-hydroxy)geranyl-3-O-geranyl-sn-glycerol-1-phospho-3'-sn-glycerol phosphate (cpd15815) in ModelSEED biochemistry

formula C46H79O12P2, charge -3, mass 885.0

Synonyms: 2-O-(3'-hydroxy)geranyl-3-O-geranyl-sn-glycerol-1-phospho-3’-sn-glycerol phosphate

BiGG 3hdggpgp

Formed in:
- Glycerol-3-phosphate + CDP-2-O-(3'-hydroxy)geranyl-3-O-geranyl-sn-glycerol <=> CMP + H+ + 2-O-(3'-hydroxy)geranyl-3-O-geranyl-sn-glycerol-1-phospho-3'-sn-glycerol phosphate (rxn10455)
Consumed in:
- H2O + 2-O-(3'-hydroxy)geranyl-3-O-geranyl-sn-glycerol-1-phospho-3'-sn-glycerol phosphate <=> Phosphate + 2-O-(3'-hydroxy)geranyl-3-O-geranyl-sn-glycerol-1-phospho-3'-sn-glycerol (rxn10488)